Cycle of ISG15
Post-Translational Modifications of Retroviral HIV-1 Gag Precursors: An Overview of Their Biological Role. Charlotte Bussienne, et al. Int J Mol Sci. 2021 Mar;22(6):2871. PMC8000049, F8

The cycle of ISG15. Viral infection induces the expression of type I IFN. These molecules activate the JAK/STAT signaling pathway, which is responsible for the activation of the ISG15 promoter (for reviews see [,]). The ISG15 is maturated by ISG15-specific proteases which cleave the C-terminal extension from ISG15 precursor. (1) The mature ISG15 is activated by UBE1L (E1). It corresponds to the formation of a thioester bond between ISG15 and E1. (2) ISG15 linked to UBE1L is transferred to UbcH8 (E2). (3) Finally, E2 recruits an E3 ligase such as HERC5, transferring the activated Ub from the E2 to the K substrate (ligation reaction). (4) The reaction can be reverted via UBP43. Indeed, it cleaves ISG15 molecules that are conjugated to the substrate proteins via isopeptide bonds (adapted from []).

Automatic matches of the figure's words to Homo sapiens gene names (unchecked): IFNA1, ISG15, UBA7, STAT1, STAT5A, STAT6, STAT2, STAT3, STAT4, STAT5B, JAK1, JAK2, JAK3, TYK2
